2'-Hydroxyferulic acid (cpd18068) in ModelSEED biochemistry

formula C9H9O3R, charge 0; SMILES */C=C/c1cc(OC)c(O)cc1O

Synonyms: 2-hydroxy ferulic acid; 2-hydroxyferulate

KEGG C18087

Formed in:
- Ferulate <=> 2'-Hydroxyferulic acid (rxn28470)
- H2O + Ferulate <=> 2 H+ + 2'-Hydroxyferulic acid (rxn32391)
- 2'-Hydroxyferulic acid [inside] <=> 2'-Hydroxyferulic acid [outside] (rxn33107)
Consumed in:
- 2'-Hydroxyferulic acid <=> Scopoletin (rxn28471)
- 2'-Hydroxyferulic acid <=> H2O + Scopoletin (rxn32858)